L-methionine biosynthesis via salvage pathway in Drosophila willistoni (Fruit fly)

Class: Amino-acid biosynthesis

Sub-pathway: L-methionine from S-methyl-5-thio-alpha-D-ribose 1-phosphate
Step 1 of 6: Methylthioribose-1-phosphate isomerase, gene GK22419, UniProt B4NG41, EC 5.3.1.23
  5-(methylsulfanyl)-alpha-D-ribose 1-phosphate = 5-(methylsulfanyl)-D-ribulose 1-phosphate [RHEA:19989]
  Location: Cytoplasm. Nucleus
  Evidence for the pathway: by sequence model
Step 2 of 6: Probable methylthioribulose-1-phosphate dehydratase, gene GK25216, UniProt B4NEU3, EC 4.2.1.109
  5-(methylsulfanyl)-D-ribulose 1-phosphate = 5-methylsulfanyl-2,3-dioxopentyl phosphate + H2O [RHEA:15549]
  Cofactors: Zn(2+)
  Location: Cytoplasm
  Evidence for the pathway: by sequence model
Step 3 of 6: Enolase-phosphatase E1, gene GK14286, UniProt B4NI64, EC 3.1.3.77
  5-methylsulfanyl-2,3-dioxopentyl phosphate + H2O = 1,2-dihydroxy-5-(methylsulfanyl)pent-1-en-3-one + phosphate [RHEA:21700]
  Cofactors: Mg(2+)
  Location: Cytoplasm. Nucleus
  Evidence for the pathway: by sequence model
Step 4 of 6: Enolase-phosphatase E1, gene GK14286, UniProt B4NI64, EC 3.1.3.77
  5-methylsulfanyl-2,3-dioxopentyl phosphate + H2O = 1,2-dihydroxy-5-(methylsulfanyl)pent-1-en-3-one + phosphate [RHEA:21700]
  Cofactors: Mg(2+)
  Location: Cytoplasm. Nucleus
  Evidence for the pathway: by sequence model
